Curated chemical-gene interactions, Comparative Toxicogenomics Database (part 2 of 2)
Organism: Mus musculus

- [the compound co-treated with Dexamethasone co-treated with 1-Methyl-3-isobutylxanthine co-treated with INS1 protein] results in increased expression of PPARA mRNA (PMID 34323617)
- [the compound co-treated with Dexamethasone co-treated with 1-Methyl-3-isobutylxanthine co-treated with INS1 protein] results in increased expression of PPARG mRNA (PMID 34323617)
- [tris(1,3-dichloro-2-propyl)phosphate co-treated with the compound co-treated with Tritolyl Phosphates] results in decreased expression of and results in decreased secretion of INS1 protein (PMID 29112739)
- [tris(1,3-dichloro-2-propyl)phosphate co-treated with the compound co-treated with Tritolyl Phosphates] results in increased expression of INSR mRNA (PMID 29112739)
- [tris(1,3-dichloro-2-propyl)phosphate co-treated with Tritolyl Phosphates co-treated with the compound] results in decreased expression of INSR mRNA (PMID 32360330)
- [tris(1,3-dichloro-2-propyl)phosphate co-treated with the compound co-treated with Tritolyl Phosphates] results in increased expression of KCNQ2 mRNA (PMID 29112739)
- [tris(1,3-dichloro-2-propyl)phosphate co-treated with the compound co-treated with Tritolyl Phosphates] results in increased expression of KCNQ3 mRNA (PMID 29112739)
- [tris(1,3-dichloro-2-propyl)phosphate co-treated with the compound co-treated with Tritolyl Phosphates] results in increased expression of KCNQ5 mRNA (PMID 29112739)
- [tris(1,3-dichloro-2-propyl)phosphate co-treated with the compound co-treated with Tritolyl Phosphates] results in increased expression of KISS1 mRNA (PMID 29112739)
- [tris(1,3-dichloro-2-propyl)phosphate co-treated with Tritolyl Phosphates co-treated with the compound] results in decreased expression of KISS1 mRNA (PMID 32360330)
- [tris(1,3-dichloro-2-propyl)phosphate co-treated with the compound co-treated with Tritolyl Phosphates] results in decreased expression of and results in decreased secretion of LEP protein (PMID 29112739)
- [tris(1,3-dichloro-2-propyl)phosphate co-treated with the compound co-treated with Tritolyl Phosphates] results in increased expression of LEPR mRNA (PMID 29112739)
- [tris(1,3-dichloro-2-propyl)phosphate co-treated with Tritolyl Phosphates co-treated with the compound] results in decreased expression of LEPR mRNA (PMID 32360330)
- [tris(1,3-dichloro-2-propyl)phosphate co-treated with the compound co-treated with Tritolyl Phosphates] results in decreased expression of NPY mRNA (PMID 29112739)
- [tris(1,3-dichloro-2-propyl)phosphate co-treated with the compound co-treated with Tritolyl Phosphates] results in decreased expression of NR0B2 mRNA (PMID 29112739)
- the compound binds to and results in increased activity of NR1I2 protein (PMID 33049310)
- [tris(1,3-dichloro-2-propyl)phosphate co-treated with the compound co-treated with Tritolyl Phosphates] results in increased activity of NR1I2 protein (PMID 29112739)
- [tris(1,3-dichloro-2-propyl)phosphate co-treated with the compound co-treated with Tritolyl Phosphates] results in increased activity of NR1I3 protein (PMID 29112739)
- [tris(2-butoxyethyl) phosphate co-treated with IMOL S-140 co-treated with tri-(2-chloroisopropyl)phosphate co-treated with tris(1,3-dichloro-2-propyl)phosphate co-treated with the compound co-treated with santicizer 148 co-treated with tris(chloroethyl)phosphate co-treated with 2-ethylhexyldiphenylphosphate co-treated with tributyl phosphate] results in increased expression of PCK2 mRNA (PMID 33367866)
- [tris(1,3-dichloro-2-propyl)phosphate co-treated with Tritolyl Phosphates co-treated with the compound] results in increased expression of PDYN mRNA (PMID 32360330)
- [tris(1,3-dichloro-2-propyl)phosphate co-treated with the compound co-treated with Tritolyl Phosphates] results in increased expression of POMC mRNA (PMID 29112739)
- the compound binds to and results in increased activity of PPARG protein (PMID 33049310)
- [tris(1,3-dichloro-2-propyl)phosphate co-treated with the compound co-treated with Tritolyl Phosphates] results in increased expression of PPARG mRNA (PMID 29112739)
- [tris(1,3-dichloro-2-propyl)phosphate co-treated with Tritolyl Phosphates co-treated with the compound] results in increased expression of PPARG mRNA (PMID 32360330)
- [tris(2-butoxyethyl) phosphate co-treated with IMOL S-140 co-treated with tri-(2-chloroisopropyl)phosphate co-treated with tris(1,3-dichloro-2-propyl)phosphate co-treated with the compound co-treated with santicizer 148 co-treated with tris(chloroethyl)phosphate co-treated with 2-ethylhexyldiphenylphosphate co-treated with tributyl phosphate] results in decreased expression of PTPRB mRNA (PMID 33367866)
- [tris(2-butoxyethyl) phosphate co-treated with IMOL S-140 co-treated with tri-(2-chloroisopropyl)phosphate co-treated with tris(1,3-dichloro-2-propyl)phosphate co-treated with the compound co-treated with santicizer 148 co-treated with tris(chloroethyl)phosphate co-treated with 2-ethylhexyldiphenylphosphate co-treated with tributyl phosphate] results in decreased expression of RUNX2 mRNA (PMID 33367866)
- [tris(2-butoxyethyl) phosphate co-treated with IMOL S-140 co-treated with tri-(2-chloroisopropyl)phosphate co-treated with tris(1,3-dichloro-2-propyl)phosphate co-treated with the compound co-treated with santicizer 148 co-treated with tris(chloroethyl)phosphate co-treated with 2-ethylhexyldiphenylphosphate co-treated with tributyl phosphate] results in decreased expression of RUNX3 mRNA (PMID 33367866)
- [tris(2-butoxyethyl) phosphate co-treated with IMOL S-140 co-treated with tri-(2-chloroisopropyl)phosphate co-treated with tris(1,3-dichloro-2-propyl)phosphate co-treated with the compound co-treated with santicizer 148 co-treated with tris(chloroethyl)phosphate co-treated with 2-ethylhexyldiphenylphosphate co-treated with tributyl phosphate] results in decreased expression of SMPD3 mRNA (PMID 33367866)
- [tris(2-butoxyethyl) phosphate co-treated with IMOL S-140 co-treated with tri-(2-chloroisopropyl)phosphate co-treated with tris(1,3-dichloro-2-propyl)phosphate co-treated with the compound co-treated with santicizer 148 co-treated with tris(chloroethyl)phosphate co-treated with 2-ethylhexyldiphenylphosphate co-treated with tributyl phosphate] results in decreased expression of SP7 mRNA (PMID 33367866)
- [tris(1,3-dichloro-2-propyl)phosphate co-treated with Tritolyl Phosphates co-treated with the compound] results in increased expression of TAC2 mRNA (PMID 32360330)
- [tris(2-butoxyethyl) phosphate co-treated with IMOL S-140 co-treated with tri-(2-chloroisopropyl)phosphate co-treated with tris(1,3-dichloro-2-propyl)phosphate co-treated with the compound co-treated with santicizer 148 co-treated with tris(chloroethyl)phosphate co-treated with 2-ethylhexyldiphenylphosphate co-treated with tributyl phosphate] results in increased expression of TRIB3 mRNA (PMID 33367866)
- [tris(1,3-dichloro-2-propyl)phosphate co-treated with the compound co-treated with Tritolyl Phosphates] results in increased expression of TRPC5 mRNA (PMID 29112739)

Effects on cell and tissue processes:
- [Ascorbic Acid co-treated with beta-glycerophosphoric acid co-treated with Dexamethasone co-treated with INS1 protein co-treated with the compound] results in decreased alkaline phosphatase activity, in Bone Marrow Cells, Cells, Cultured (PMID 25062436)
- the compound results in increased apoptotic process, in Spermatocytes, Cell Line (PMID 37149271)
- the compound affects ATP metabolic process, in Spermatocytes, Cell Line (PMID 37149271)
- [the compound affects ATP metabolic process] which results in decreased abundance of Adenosine Triphosphate, in Spermatocytes, Cell Line (PMID 37149271)
- the compound results in decreased cartilage development, in Fetus, Limb Buds (PMID 30561715)
- the compound results in decreased cell population proliferation, in Testis, Leydig Cells (PMID 26183808)
- the compound results in increased cell population proliferation, in Lymph Nodes (PMID 36563926)
- the compound promotes the reaction [Isoproterenol results in increased cellular lipid catabolic process], in 3T3-L1 Cells (PMID 28163246)
- the compound promotes the reaction [[[1-Methyl-3-isobutylxanthine co-treated with INS1 protein] affects cellular lipid metabolic process] which results in increased abundance of Lipids], in 3T3-L1 Cells (PMID 34323617)
- the compound promotes the reaction [[[Dexamethasone co-treated with 1-Methyl-3-isobutylxanthine co-treated with INS1 protein] affects cellular lipid metabolic process] which results in increased abundance of Lipids], in 3T3-L1 Cells (PMID 34323617)
- the compound promotes the reaction [[[Dexamethasone co-treated with 1-Methyl-3-isobutylxanthine co-treated with INS1 protein] affects cellular lipid metabolic process] which results in increased abundance of Lipids], in Skull, Bone Marrow, Stromal Cells, Cell Line (PMID 34323617)
- the compound results in decreased cellular metabolic process, in Spermatocytes, Cell Line (PMID 37149271)
- [APOE protein affects the susceptibility to the compound] which affects cholesterol biosynthetic process, in Serum (PMID 31724879)
- the compound inhibits the reaction [APOA1 protein results in increased cholesterol efflux], in RAW 264.7 Cells (PMID 31724879)
- the compound affects cholesterol metabolic process, in Serum (PMID 36563926)
- [the compound affects cholesterol metabolic process] which results in increased abundance of Cholesterol, in Serum (PMID 36563926)
- the compound results in increased diacylglycerol biosynthetic process, in Liver (PMID 24597639)
- [tris(2-butoxyethyl) phosphate co-treated with IMOL S-140 co-treated with tri-(2-chloroisopropyl)phosphate co-treated with tris(1,3-dichloro-2-propyl)phosphate co-treated with the compound co-treated with santicizer 148 co-treated with tris(chloroethyl)phosphate co-treated with 2-ethylhexyldiphenylphosphate co-treated with tributyl phosphate] results in decreased endochondral ossification, in Limb Buds, Cells, Cultured (PMID 33367866)
- [Ascorbic Acid co-treated with beta-glycerophosphoric acid co-treated with Dexamethasone co-treated with INS1 protein co-treated with the compound] results in increased fat cell differentiation, in Bone Marrow Cells, Cells, Cultured (PMID 25062436)
- the compound promotes the reaction [[Ascorbic Acid co-treated with beta-glycerophosphoric acid co-treated with Dexamethasone co-treated with INS protein] results in increased fat cell differentiation], in Bone Marrow, Stromal Cells, Cells, Cultured (PMID 32473317)
- the compound promotes the reaction [[Dexamethasone co-treated with 1-Methyl-3-isobutylxanthine co-treated with INS protein] results in increased fat cell differentiation], in 3T3-L1 Cells (PMID 32473317)
- the compound promotes the reaction [[Dexamethasone co-treated with 1-Methyl-3-isobutylxanthine co-treated with INS protein] results in increased fat cell differentiation], in Skull, Bone Marrow, Stromal Cells, Cell Line (PMID 32473317)
- the compound results in increased fat cell differentiation, in Bone Marrow, Stromal Cells, Cells, Cultured (PMID 25062436)
- [the compound co-treated with Dexamethasone co-treated with 1-Methyl-3-isobutylxanthine co-treated with INS1 protein] affects fatty acid transport, in 3T3-L1 Cells (PMID 34323617)
- [[the compound co-treated with Dexamethasone co-treated with 1-Methyl-3-isobutylxanthine co-treated with INS1 protein] affects fatty acid transport] which results in increased import of Fatty Acids, in 3T3-L1 Cells (PMID 34323617)
- the compound results in increased foam cell differentiation, in RAW 264.7 Cells (PMID 31724879)
- the compound affects glucagon secretion, in Pancreas, Cell Line, Tumor (PMID 36613676)
- [the compound affects glucagon secretion] which results in decreased secretion of Glucagon, in Pancreas, Cell Line, Tumor (PMID 36613676)
- the compound results in decreased glutathione biosynthetic process, in Liver (PMID 26183808)
- the compound results in increased glutathione derivative biosynthetic process, in Leydig Cells, Cell Line (PMID 26049154)
- the compound affects glutathione metabolic process, in Leydig Cells, Cell Line (PMID 26049154)
- [the compound affects glutathione metabolic process] which results in decreased abundance of Glutathione, in Leydig Cells, Cell Line (PMID 26049154)
- the compound results in increased glutathione peroxidase activity, in Liver (PMID 26183808)
- the compound results in decreased glutathione transferase activity, in Liver (PMID 26183808)
- the compound results in increased inflammatory response, in Liver (PMID 36563926)
- the compound results in increased lipid catabolic process, in Liver (PMID 26183808)
- the compound results in increased lipid droplet formation, in Spermatogonia, Cell Line, Lipid Droplets (PMID 35135005)
- the compound results in increased lipid droplet formation, in Liver (PMID 36563926)
- the compound affects lipid metabolic process, in Liver (PMID 24597639, 36563926)
- [the compound affects lipid metabolic process] which results in increased abundance of Lipids, in Liver (PMID 36563926)
- the compound results in decreased lysosome organization, in Leydig Cells, Cell Line, Tumor, Lysosomes (PMID 35135005)
- the compound results in decreased maintenance of blood-brain barrier, in Cerebral Cortex (PMID 35752650)
- [tris(1,3-dichloro-2-propyl)phosphate co-treated with the compound co-treated with Tritolyl Phosphates] affects male genitalia development, in Genitalia (PMID 33280148)
- the compound results in increased mitochondrial depolarization, in Spermatocytes, Cell Line, Mitochondria (PMID 37149271)
- the compound affects mitochondrion organization, in Spermatocytes, Cell Line, Mitochondria (PMID 37149271)
- the compound results in increased mucus secretion, in Colon (PMID 36563926)
- the compound results in increased necrotic cell death, in Colon (PMID 36563926)
- the compound results in increased necrotic cell death, in Ileum (PMID 36563926)
- the compound results in increased negative regulation of forebrain neuron differentiation, in Cerebral Cortex (PMID 35752650)
- the compound results in decreased neuronal stem cell population maintenance, in Cerebral Cortex (PMID 35752650)
- the compound results in decreased ossification, in Fetus, Limb Buds (PMID 30561715)
- the compound results in increased positive regulation of cell death, in Leydig Cells, Cell Line (PMID 26049154)
- the compound promotes the reaction [[INS protein co-treated with Dexamethasone co-treated with 1-Methyl-3-isobutylxanthine co-treated with Rosiglitazone] results in increased positive regulation of fat cell differentiation], in 3T3-L1 Cells (PMID 28163246)
- the compound results in increased positive regulation of fat cell differentiation, in 3T3-L1 Cells (PMID 28163246)
- the compound results in increased positive regulation of fibroblast proliferation, in 3T3-L1 Cells (PMID 28163246)
- 2-(4-morpholinyl)-8-phenyl-4H-1-benzopyran-4-one inhibits the reaction [the compound results in increased positive regulation of glucose import], in 3T3-L1 Cells, Adipocytes (PMID 28163246)
- the compound results in increased positive regulation of glucose import, in 3T3-L1 Cells, Adipocytes (PMID 28163246)
- the compound results in increased positive regulation of glutathione peroxidase activity, in Leydig Cells, Cell Line (PMID 26049154)
- the compound results in increased positive regulation of lipid storage, in 3T3-L1 Cells (PMID 28163246)
- [tris(1,3-dichloro-2-propyl)phosphate co-treated with Tritolyl Phosphates co-treated with the compound] results in increased positive regulation of multicellular organism growth, in Body Regions (PMID 32360330)
- the compound results in increased positive regulation of organ growth, in Placenta (PMID 29316351)
- [the compound co-treated with INS protein] results in increased positive regulation of protein localization to plasma membrane, in 3T3-L1 Cells (PMID 28163246)
- [[the compound co-treated with INS protein] results in increased positive regulation of protein localization to plasma membrane] which affects the localization of SLC2A4 protein, in 3T3-L1 Cells (PMID 28163246)
- [the compound results in increased positive regulation of reactive oxygen species biosynthetic process] which results in increased abundance of Reactive Oxygen Species, in Leydig Cells, Cell Line, Tumor (PMID 35135005)
- the compound results in decreased positive regulation of testosterone secretion, in Leydig Cells, Cell Line (PMID 26049154)
- the compound affects reactive oxygen species metabolic process, in Spermatocytes, Cell Line, Intracellular Space (PMID 37149271)
- [the compound affects reactive oxygen species metabolic process] which results in increased abundance of Reactive Oxygen Species, in Spermatocytes, Cell Line, Intracellular Space (PMID 37149271)
- the compound results in increased superoxide dismutase activity, in Liver (PMID 26183808)
- the compound results in decreased testosterone biosynthetic process, in Testis (PMID 26183808)
- 2-(1-(3-dimethylaminopropyl)-5-methoxyindol-3-yl)-3-(1H-indol-3-yl)maleimide inhibits the reaction [the compound results in increased triglyceride biosynthetic process], in Serum (PMID 24597639)
- [APOE protein affects the susceptibility to the compound] which affects triglyceride biosynthetic process, in Serum (PMID 31724879)
- the compound results in increased triglyceride biosynthetic process, in Serum (PMID 24597639)
- the compound affects triglyceride metabolic process, in Serum (PMID 36563926)
- [the compound affects triglyceride metabolic process] which results in increased abundance of Triglycerides, in Serum (PMID 36563926)
- [tris(1,3-dichloro-2-propyl)phosphate co-treated with Tritolyl Phosphates co-treated with the compound] affects urogenital system development, in Urogenital System (PMID 32360330)

Compound: triphenyl phosphate (MeSH C005445)
